1,3-beta-glucanosyltransferase GAS5
KEGG ortholog K22836
Symbol: GAS5
EC: 2.4.1.-

Functional classification:
- KEGG Orthology (KO) > Brite Hierarchies > Protein families: metabolism > Glycosyltransferases
- KEGG Orthology (KO) > Brite Hierarchies > Protein families: genetic information processing > Chromosome and associated proteins
- Glycosyltransferases > Polysaccharide > Structural polysaccharide
- Chromosome and associated proteins > Eukaryotic type > Histone modification proteins > Other histone modification proteins

Genes in model organisms:
- Saccharomyces cerevisiae (budding yeast): GAS5
- Schizosaccharomyces pombe (fission yeast): gas5

Cross-references:
- GO: 0042124
- CAZy: GH72

References:
- Ragni E et al. The Gas family of proteins of Saccharomyces cerevisiae: characterization and evolutionary analysis. Yeast 24:297-308 (2007) PMID:17397106
